OR4K5 (olfactory receptor, family 4, subfamily K, member 5)
Signalling relations curated in SPIKE. Organism: Homo sapiens.

- Member of: Olfactory receptors-F4 (family)